Class: G protein-coupled receptor

Ligands:
Endogenous: corticotrophin-releasing hormone [CRH|Crh|Crh] (agonist, full agonist; pKi 7.8; mouse; PMID 8612563, 7477349)
Endogenous: corticotrophin-releasing hormone [CRH|Crh|Crh] (agonist, full agonist; pKd 7.9; rat; PMID 8612563)
Endogenous: corticotrophin-releasing hormone [CRH|Crh|Crh] (agonist, full agonist; pKd 6.5-7.4; human; PMID 11123370)
Endogenous: urocortin 1 [Ucn|Ucn] (agonist, full agonist; pKd 9.0-9.4; mouse; PMID 11123370, 8612563, 7477349, 9918582, 11416224)
Endogenous: urocortin 1 [Ucn|Ucn] (agonist, full agonist; pKd 8.7-9.2; mouse; PMID 8612563, 9918582, 11416224)
Endogenous: urocortin 1 [UCN] (agonist, full agonist; pKd 9.0-9.6; human; PMID 15450949, 11123370)
Endogenous: urocortin 2 [Ucn2] (agonist, full agonist; pKd 9.2; mouse; PMID 11416224)
Endogenous: urocortin 2 [UCN2] (agonist, full agonist, selective; pKd 8.5-8.6; human; PMID 15450949)
Endogenous: urocortin 3 [Ucn3|Ucn3] (agonist, full agonist; pKd 8.7; mouse; PMID 11416224)
Endogenous: urocortin 3 [Ucn3|Ucn3] (agonist, full agonist; pKd 8.3; rat; PMID 11416224)
Endogenous: urocortin 3 [UCN3] (agonist, full agonist, selective; pKd 7.9-8.0; human; PMID 15450949)
[125I]sauvagine (frog) (agonist, full agonist; pKd 9.6-9.8; human; PMID 15450949, 11123370)
[125I]urocortin 1 (mouse, rat) (agonist, full agonist; pKd 10.0; human; PMID 9918582)
corticotropin-releasing factor [CRH] (agonist, full agonist; pKd 5.9-6.9; human; PMID 15450949, 11123370)
sauvagine (agonist, full agonist; pKd 7.6-9.3; human; PMID 15450949, 11123370)
sauvagine (agonist, full agonist; pKd 8.0-8.8; rat; PMID 8612563, 9918582)
sauvagine (agonist, full agonist; pKd 8.4-8.7; mouse; PMID 8612563, 7477349, 9918582)
urocortin 1 [UCN] (agonist, full agonist; pKd 8.7; rat; PMID 8612563)
urocortin 1 [Ucn|Ucn] (agonist, full agonist; pKd 8.6-9.4; human; PMID 11123370)
urocortin 1 [UCN] (agonist, full agonist; pKd 8.8; mouse; PMID 8612563)
urocortin 2 [UCN2] (agonist, full agonist; pKd 9.3; mouse; PMID 11416224, 11226328)
urocortin 2 [UCN2] (agonist, full agonist; pKd 8.8; rat; PMID 11416224)
urocortin 2 [Ucn2] (agonist, full agonist; pKd 8.7; rat; PMID 11416224)
urocortin 3 [UCN3] (agonist, full agonist; pKd 7.7; rat; PMID 11416224)
urocortin 3 [UCN3] (agonist, full agonist; pKd 7.9; mouse; PMID 11416224)
urotensin 1 (fish) (agonist, full agonist; pKd 7.3-8.9; human; PMID 11123370)
urotensin 1 (fish) (agonist, full agonist; pKd 8.5; mouse; PMID 7477349)
α-helical CRF (antagonist; pKd 9.0-9.1; mouse; PMID 9918582)
α-helical CRF (antagonist; pKd 8.3-8.4; rat; PMID 9918582)
K31440 (antagonist, selective; pKi 8.7-8.8; human; PMID 11835994)
K41498 (antagonist, selective; pKi 9.2; human; PMID 12110614)
[125I]antisauvagine (antagonist; pKd 9.9; human; PMID 11123370)
[125I]astressin (antagonist; pKi 9.6-9.7; human; PMID 15450949, 11123370)
antisauvagine (antagonist, selective; pKd 8.8-9.6; human; PMID 11123370)
astressin (antagonist; pKd 8.6-8.8; rat; PMID 9918582)
astressin (antagonist; pKd 9.0; mouse; PMID 9918582)
astressin (antagonist; pIC50 9.2; human; PMID 12361401)
astressin (antagonist; pKd 8.8-8.9; human; PMID 11123370)
astressin 2B (antagonist, selective; pIC50 8.9; human; PMID 12361401)

Target: CRF2 receptor
Family: Corticotropin-releasing factor receptors
Genes: human CRHR2; mouse Crhr2; rat Crhr2